A lipid-related gene of Arabidopsis thaliana (LIPID MAPS Proteome Database).

EC Number: 1.3.1.94
Catalytic Activity: Ditrans,polycis-dolichol + NADP(+) = ditrans,polycis-polyprenol + NADPH.
Function: Plays a key role in early steps of protein N-linked glycosylation by being required for the conversion of polyprenol into dolichol. Dolichols are required for the synthesis of dolichol-linked monosaccharides and the oligosaccharide precursor used for N-glycosylation. Acts as a polyprenol reductase that promotes the reduction of the alpha-isoprene unit of polyprenols into dolichols in a NADP-dependent mechanism (By similarity). {ECO:0000250}.
Pathway: Protein modification; protein glycosylation.
Similarity: Belongs to the steroid 5-alpha reductase family. Polyprenol reductase subfamily. {ECO:0000305}.
Subcellular Location: Endoplasmic reticulum membrane {ECO:0000250}; Multi-pass membrane protein {ECO:0000250}.
Reactome pathways: Androgen biosynthesis; Metabolism of steroid hormones and vitamin D; Synthesis of Dolichyl-phosphate; Synthesis of substrates in N-glycan biosythesis
GO function: oxidoreductase activity, acting on the CH-CH group of donors (IEA)
GO process: lipid metabolic process (IEA); protein glycosylation (IEA)
GO component: endoplasmic reticulum (IDA); Golgi apparatus (IDA); integral component of membrane (IEA)
Domains: 3-oxo-5-alpha-steroid 4-dehydrogenase, C-terminal

Name of this entry: AT2G16530, putative polyprenol reductase 2 (Arabidopsis thaliana).